Spic (MGI:MGI:1341168)
GO-CAM causal activity model. Organism: Mus musculus.

Annotated activities:
- Spic acts causally upstream of or within blastocyst development [mutant phenotype: PMID 16630543]
- Spic acts causally upstream of or within positive regulation of transcription by RNA polymerase II [genetic interaction: PMID 16630543]